Regulator: NME2 (NME/NM23 nucleoside diphosphate kinase 2)
Species: Homo sapiens
Database: CollecTRI2
Regulator class: DNA-binding transcription factor
Content: signed links from curated resources and from text mining of abstracts (ExTRI2); counts in brackets are statements of an increase or a decrease

Activated targets (21):
- ACTA1 (actin alpha 1, skeletal muscle): ExTRI2; PMID 32860079
- CASP3 (caspase 3): ExTRI2; PMID 15674352
- CASP8 (caspase 8): ExTRI2; PMID 28715002
- CCR5 (C-C motif chemokine receptor 5): ExTRI2; PMID 11768311
- COL1A1 (collagen type I alpha 1 chain): ExTRI2; PMID 32860079
- HIF1A (hypoxia inducible factor 1 subunit alpha): ExTRI2; PMID 37598400
- ITGAM (integrin subunit alpha M): ExTRI2; PMID 11768311
- KCNN4 (potassium calcium-activated channel subfamily N member 4): ExTRI2 (14 up, 0 down); PMID 26347652, 26088577, 17157250, 20884616, 21562815, 27542194, 24961462, 18796614 and 2 more
- KDR (kinase insert domain receptor): ExTRI2 (2 up, 0 down); PMID 37598400, 21505453
- LIMS1 (LIM zinc finger domain containing 1): ExTRI2; PMID 31694930
- MIR100 (microRNA 100): ExTRI2; PMID 31694930
- MPO (myeloperoxidase): ExTRI2; PMID 11768311
- MYC (MYC proto-oncogene, bHLH transcription factor): ExTRI2, HTRI, GOA, DoRothEA_A (45 up, 5 down); PMID 19033359, 8392752, 7479028, 7784082, 32492501, 26117539, 9387143, 23774591 and 27 more
- NME1 (NME/NM23 nucleoside diphosphate kinase 1): ExTRI2 (4 up, 0 down); PMID 15530864, 7669582, 1988104, 7916650, 8406509
- RHOA (ras homolog family member A): ExTRI2; PMID 19381785
- RIPK1 (receptor interacting serine/threonine kinase 1): ExTRI2; PMID 31694930
- SLC9C1 (solute carrier family 9 member C1): ExTRI2; PMID 1340156
- STARD5 (StAR related lipid transfer domain containing 5): ExTRI2; PMID 31694930
- TFRC (transferrin receptor): ExTRI2; PMID 19235734
- TRPV5 (transient receptor potential cation channel subfamily V member 5): ExTRI2 (3 up, 0 down); PMID 24523290, 26347652, 24961462
- VEGFA (vascular endothelial growth factor A): ExTRI2; PMID 37598400

Repressed targets (13):
- MMP2 (matrix metallopeptidase 2): ExTRI2 (0 up, 3 down); PMID 12010125
- MAPK14 (mitogen-activated protein kinase 14): ExTRI2; PMID 18166083
- VCL (vinculin): ExTRI2 (0 up, 2 down); PMID 25249619
- PPARD (peroxisome proliferator activated receptor delta): ExTRI2 (0 up, 4 down); PMID 25277864
- RAF1 (Raf-1 proto-oncogene, serine/threonine kinase): ExTRI2; PMID 19022560
- TEK (TEK receptor tyrosine kinase): ExTRI2 (1 up, 3 down); PMID 32466219
- MAPK1 (mitogen-activated protein kinase 1): ExTRI2 (0 up, 2 down); PMID 18166083
- MAP2K7 (mitogen-activated protein kinase kinase 7): ExTRI2; PMID 19022560
- PTGS2 (prostaglandin-endoperoxide synthase 2): ExTRI2; PMID 19837676
- BCL2L10 (BCL2 like 10): ExTRI2 (0 up, 2 down); PMID 17532299
- ANGPT2 (angiopoietin 2): ExTRI2 (0 up, 4 down); PMID 25900369, 32466219, 33086728
- OGA (O-GlcNAcase): ExTRI2; PMID 33086728
- NPC2 (NPC intracellular cholesterol transporter 2): ExTRI2 (0 up, 2 down); PMID 12010125

Targets with no sign in the literature, given a positive sign by the database's default rules (7):
- CDH1 (cadherin 1): ExTRI2; PMID 28767310
- CFTR (CF transmembrane conductance regulator): ExTRI2; PMID 26950439
- EPX (eosinophil peroxidase): ExTRI2; PMID 8034708
- GLUL (glutamate-ammonia ligase): ExTRI2; PMID 21111809
- HADHB (hydroxyacyl-CoA dehydrogenase trifunctional multienzyme complex subunit beta): ExTRI2; PMID 14976202
- PDGFA (platelet derived growth factor subunit A): ExTRI2; PMID 11768311, 11694515
- SUCLG2 (succinate-CoA ligase GDP-forming subunit beta): ExTRI2; PMID 26347652, 24961462
